# Abca7
Organism: Mus musculus
Protein name: ATP-binding cassette sub-family A member 7

Ligands in cell-cell communication lists:
Apoa1 (Apolipoprotein A-I): listed by NicheNet v1; predicted
Ret (Proto-oncogene tyrosine-protein kinase receptor Ret): listed by NicheNet v1; predicted